A compound

[Properties]
Formula: C25H38O5
Exact mass: 418.2719
Mol weight: 418.57

This compound is 3alpha,12alpha-Dihydroxy-5beta-pregnan-20-one diacetate.
KEGG compound C15272

[Cross-references]
PubChem: 17396269
ChEBI: 79774
J-GLOBAL: J2.792.296A
